Slc10a4 (MGI:MGI:3606480)
Organism: Mus musculus
Type: Gene Ontology causal activity model

Annotated activities:
- Slc10a4 acts causally upstream of or within adult behavior [mutant phenotype: PMID 23022458]
- Slc10a4 acts causally upstream of or within response to xenobiotic stimulus [mutant phenotype: PMID 23022458]